Pathway: thiamine diphosphate biosynthesis
Organism: Exiguobacterium artemiae (strain DSM 17290 / CCUG 55495 / CIP 109462 / JCM 13490 / 255-15) (Exiguobacterium sibiricum)

Class: Cofactor biosynthesis

Member: Thiazole synthase, gene thiG (Exig_1201), UniProt B1YES2, EC 2.8.1.10
  [ThiS sulfur-carrier protein]-C-terminal-Gly-aminoethanethioate + 2-iminoacetate + 1-deoxy-D-xylulose 5-phosphate = [ThiS sulfur-carrier protein]-C-terminal Gly-Gly + 2-[(2R,5Z)-2-carboxy-4-methylthiazol-5(2H)-ylidene]ethyl phosphate + 2 H2O + H(+) [RHEA:26297]
  Location: Cytoplasm
  Function: Catalyzes the rearrangement of 1-deoxy-D-xylulose 5-phosphate (DXP) to produce the thiazole phosphate moiety of thiamine. Sulfur is provided by the thiocarboxylate moiety of the carrier protein ThiS. In vitro, sulfur can be provided by H(2)S.
  Evidence for the pathway: by sequence model

Sub-pathway: 4-methyl-5-(2-phosphoethyl)-thiazole from 5-(2-hydroxyethyl)-4-methylthiazole
Step 1 of 1: Hydroxyethylthiazole kinase, gene thiM (Exig_0541), UniProt B1YJJ2, EC 2.7.1.50
  5-(2-hydroxyethyl)-4-methylthiazole + ATP = 4-methyl-5-(2-phosphooxyethyl)-thiazole + ADP + H(+) [RHEA:24212]
  Cofactors: Mg(2+)
  Function: Catalyzes the phosphorylation of the hydroxyl group of 4-methyl-5-beta-hydroxyethylthiazole (THZ).
  Evidence for the pathway: by sequence model
